MNXR163749: reaction in the MetaNetX namespace

Reaction: tetrahydroalstonine (MNXM13004) + [Reduced NADPH---hemoprotein reductase] (MNXM728239) + O2 (MNXM735438) = alstonine (MNXM491419) + [Oxidized NADPH---hemoprotein reductase] (MNXM729103) + 2 H2O (WATER)
Not balanced or not checked.
Compounds:
- tetrahydroalstonine (MNXM13004; chebi:142526), C21H25N2O3, charge 1, SMILES COC(=O)C1=CO[C@@H](C)[C@@H]2C[NH+]3CCC4=C(NC5=CC=CC=C54)[C@@H]3C[C@H]12
- [Reduced NADPH---hemoprotein reductase] (MNXM728239; keggC:C03024)
- O2 (MNXM735438; chebi:15379), O2, charge 0, SMILES O=O
- alstonine (MNXM491419; chebi:142530), C21H21N2O3, charge 1, SMILES COC(=O)C1=CO[C@@H](C)[C@@H]2C[N+]3=CC=C4C5=CC=CC=C5NC4=C3C[C@H]12
- [Oxidized NADPH---hemoprotein reductase] (MNXM729103; keggC:C03161)
- H2O (WATER; mnx:WATER), H2O, charge 0, SMILES [H]O[H]
EC numbers: 1.14.14.-

The same reaction in each source database:
- KEGG R12282: Tetrahydroalstonine + [Reduced NADPH---hemoprotein reductase] + Oxygen <=> Alstonine + [Oxidized NADPH---hemoprotein reductase] + 2 H2O + 2 H+
